SynGO synapse annotation of Wasf3
Organism: Mus musculus
Type: Gene Ontology causal activity model
Rationale: WAVE3 over-expression decreases spine numbers in hippocampal neutrons (11-14DIV). 9/10/2017 Pim - Fig.4 WAVE3 is shown to localize to the edge of Rac-activity induced lamellipodia. - Fig.5 The F-actin content of WAVE3 transfected cells increases This shows that WAVE3 is also involved in actin related modifications.. Experimental description: 9/10/2017 Pim OE protein is of mouse species: 'Mouse brain was used to prepare cDNA from which WAVE1, WAVE3, and Nck1, "
Gene products: Wasf3

Annotated activities:
1. activity of Wasf3 [cell-based assay, confocal microscopy, over expression analysis: PMID 16190876]
   part of: modification of postsynaptic actin cytoskeleton (occurs in glutamatergic synapse (part of hippocampal formation)) [PMID 16190876]